One subsystem of OptFlux repository model iAK692, a genome-scale metabolic model of an organism that the file does not name: 1 reaction and 1 gene.

1. SP0115, EC 2.3.1.35
   L-glutamate + N-acetyl-L-ornithine → N-acetyl-L-glutamate + L-ornithine  (cytosol)
   Genes: SPLC1_S202710

Subsystem: Arginine biosynthesis II (acetyl cycle)